PI3K/AKT/mTOR signaling pathway
Enhancing PARP inhibitor efficacy in ovarian cancer: targeting the PI3K/AKT/mTOR pathway. Yixuan Wang, et al. J Ovarian Res. 2026;19(NA). PMC12903312, F1

Schematic representation of the PI3K/AKT/mTOR signaling pathway. Activation of RTKs or GPCRs by extracellular ligands (e.g., IGF, EGF) leads to phosphorylation of PI3K via IRS, resulting in the conversion of PIP₂ to PIP₃. PIP₃ facilitates the membrane recruitment and phosphorylation of AKT by PDK1 and mTORC2. Activated AKT inhibits TSC1/2, activating Rheb and promoting mTORC1 signaling, which enhances cell growth and protein synthesis. Negative regulation occurs via PTEN and AMPK, which suppresses mTORC1 via TSC1/2. mTORC2 also reinforces AKT activity, establishing a positive feedback loop. This pathway is critical in regulating ovarian cancer cell survival, growth, and proliferation

Automatic matches of the figure's words to Homo sapiens gene names (unchecked): PTEN, MTOR, TSC2, TSC1, RHEB
